# C1b-C2b:*-*:C2b+C2b-C1y+C2b; C2b-C1c:*-O2a:C1b+C2b-C1b+C2b; C2b-C1y:*-C1y:C1b+C2b-C1b+C1y; C2b-C1y:*-C1y:C1b+C2b-C2b+C1y; C2b-C1y:*-O2x:C1b+C2b-C1x+C1y; C2b-C1y:*-O2x:C1b+C2b-C1x+C1y
KEGG reaction class RC00559 (atom-type changes at the reaction centre, the different atoms and the matched atoms)

Substrate-product pairs:
Arachidonate / Prostaglandin G2

Reactions:
Arachidonate + 2 Oxygen <=> Prostaglandin G2 (R01590)

Pathways:
Arachidonic acid metabolism (rn00590)
Metabolic pathways (rn01100)

Orthologs:
prostaglandin-endoperoxide synthase 1 [EC:1.14.99.1] (K00509)
prostaglandin-endoperoxide synthase 2 [EC:1.14.99.1] (K11987)
